Curated chemical-gene interactions, Comparative Toxicogenomics Database
Organism: Rattus norvegicus

Effects on cell and tissue processes:
- [the compound co-treated with Glutamic Acid co-treated with malic acid] results in decreased ATP biosynthetic process, in Muscle, Skeletal, Mitochondria (PMID 31629068)
- [[the compound co-treated with Glutamic Acid co-treated with malic acid] results in decreased ATP biosynthetic process] which results in decreased abundance of Adenosine Triphosphate, in Muscle, Skeletal, Mitochondria (PMID 31629068)
- [1,2-bis(2,4,6-tribromophenoxy)ethane affects cellular metabolic process] which results in decreased abundance of the compound, in Serum (PMID 38969211)
- Alamethicin inhibits the reaction [[the compound co-treated with Succinic Acid co-treated with Rotenone co-treated with Adenosine Diphosphate] results in decreased cellular respiration], in Muscle, Skeletal, Mitochondria (PMID 31629068)
- [the compound co-treated with Glutamic Acid co-treated with Adenosine Diphosphate] results in decreased cellular respiration, in Muscle, Skeletal, Mitochondria (PMID 31629068)
- [the compound co-treated with Glutamic Acid co-treated with Carbonyl Cyanide m-Chlorophenyl Hydrazone] results in decreased cellular respiration, in Muscle, Skeletal, Mitochondria (PMID 31629068)
- [the compound co-treated with Glutamic Acid co-treated with malic acid co-treated with Adenosine Diphosphate] results in decreased cellular respiration, in Muscle, Skeletal, Mitochondria (PMID 31629068)
- [the compound co-treated with Glutamic Acid co-treated with malic acid co-treated with Carbonyl Cyanide m-Chlorophenyl Hydrazone] results in decreased cellular respiration, in Muscle, Skeletal, Mitochondria (PMID 31629068)
- [the compound co-treated with Glutamic Acid co-treated with malic acid co-treated with oligomycin A] results in increased cellular respiration, in Muscle, Skeletal, Mitochondria (PMID 31629068)
- [the compound co-treated with Pyruvic Acid co-treated with malic acid co-treated with Adenosine Diphosphate] results in decreased cellular respiration, in Muscle, Skeletal, Mitochondria (PMID 31629068)
- [the compound co-treated with Pyruvic Acid co-treated with malic acid co-treated with Carbonyl Cyanide m-Chlorophenyl Hydrazone] results in decreased cellular respiration, in Muscle, Skeletal, Mitochondria (PMID 31629068)
- [the compound co-treated with Succinic Acid co-treated with Rotenone co-treated with Adenosine Diphosphate] results in decreased cellular respiration, in Muscle, Skeletal, Mitochondria (PMID 31629068)
- [[Vitamin E co-treated with Methomyl] affects fatty acid biosynthetic process] which results in decreased abundance of the compound, in Urine (PMID 28425351)
- [Genistein affects fatty acid metabolic process] which results in decreased abundance of the compound, in Plasma (PMID 39954026)
- [daidzein affects lipid metabolic process] which results in decreased abundance of the compound, in Plasma (PMID 39954026)
- [Saccharin affects lipid metabolic process] which results in increased abundance of the compound, in Feces (PMID 35588986)
- [[Selenium deficiency co-treated with T-2 Toxin] affects lipid metabolic process] which results in increased abundance of the compound, in Heart (PMID 38796086)
- [toosendanin results in increased long-chain fatty acid biosynthetic process] which results in increased abundance of the compound, in Serum (PMID 30848893)
- Cyclosporine inhibits the reaction [[the compound co-treated with Glutamic Acid co-treated with malic acid] affects mitochondrial calcium ion homeostasis], in Muscle, Skeletal, Mitochondria (PMID 31629068)
- [the compound co-treated with Glutamic Acid co-treated with malic acid] affects mitochondrial calcium ion homeostasis, in Muscle, Skeletal, Mitochondria (PMID 31629068)
- [lard affects regulation of fatty acid metabolic process] which results in decreased abundance of the compound, in Mammary Glands, Animal (PMID 26115784)
- [Tetrachlorodibenzodioxin results in increased regulation of fatty acid metabolic process] which results in decreased abundance of the compound, in Serum (PMID 28487374)
- Calcium promotes the reaction [[the compound co-treated with Glutamic Acid co-treated with malic acid] affects regulation of mitochondrial membrane potential], in Muscle, Skeletal, Mitochondria (PMID 31629068)
- carboxyatractyloside inhibits the reaction [[the compound co-treated with Glutamic Acid co-treated with malic acid] affects regulation of mitochondrial membrane potential], in Muscle, Skeletal, Mitochondria (PMID 31629068)
- [Cyclosporine co-treated with Adenosine Diphosphate] inhibits the reaction [Calcium promotes the reaction [[the compound co-treated with Glutamic Acid co-treated with malic acid] affects regulation of mitochondrial membrane potential]], in Muscle, Skeletal, Mitochondria (PMID 31629068)
- [the compound co-treated with Glutamic Acid co-treated with malic acid] affects regulation of mitochondrial membrane potential, in Muscle, Skeletal, Mitochondria (PMID 31629068)
- [the compound co-treated with Pyruvic Acid co-treated with malic acid] affects regulation of mitochondrial membrane potential, in Muscle, Skeletal, Mitochondria (PMID 31629068)
- Ruthenium Red inhibits the reaction [Calcium promotes the reaction [[the compound co-treated with Glutamic Acid co-treated with malic acid] affects regulation of mitochondrial membrane potential]], in Muscle, Skeletal, Mitochondria (PMID 31629068)

Compound: Myristic Acid (MeSH D019814)
